Causal activity model. Organism: Danio rerio.

1. activity of otpa [PMID 38492733]
   is causally upstream of or within brain development [PMID 38492733]

2. activity of otpb [PMID 38492733]
   is causally upstream of or within brain development [PMID 38492733]

Gene products: otpa, otpb

Model: Brain development enabled by otpa and otpb Drer